Reaction: CMP-N-acetylneuraminate <=> Glycolipid
KEGG reaction R01120

Equation
CMP-N-acetylneuraminate <=> Glycolipid

Compounds
- CMP-N-acetylneuraminate (C00128, C20H31N4O16P)
- Glycolipid (C05005)
